# GABARAPL2
Organism: Homo sapiens

Complexes listed under this subunit:
1. GABARAPL2, UBA5 [PDB; PDB:6h8c]
2. GABARAPL2 x2, IRGQ x2 [PDB; PDB:8q6q]
3. GABARAPL2 x2 [PDB; PDB:4co7, PDB:7lk3]